pentrinitrol
Mus musculus, Comparative Toxicogenomics Database, MeSH C100210

Interactions in context:
- [ALDH2 protein results in increased metabolism of Pentaerythritol Tetranitrate] which results in increased chemical synthesis of pentrinitrol (PMID 21156756)
